# NUP58
Type: protein
Organism: Homo sapiens
Identifier: Q9BVL2
Protein name: Nucleoporin p58/p45

Targets:
- NUP58 is a component of NPC (complex). PMID 27016207
- NUP58 is a component of p62_complex (complex). PMID 2050741